Organism: Mycolicibacterium smegmatis (strain ATCC 700084 / mc(2)155) (Mycobacterium smegmatis)

Sub-pathway: dUMP from dCTP
Step 1 of 1: dCTP deaminase, dUMP-forming, gene dcd (MSMEG_0678), UniProt A0QQ98, EC 3.5.4.30
  dCTP + 2 H2O = dUMP + NH4(+) + diphosphate [RHEA:19205]
  Evidence for the pathway: by sequence model

Sub-pathway: dUMP from dCTP (dUTP route)
Step 2 of 2: Deoxyuridine 5'-triphosphate nucleotidohydrolase, gene dut (MSMEG_2765), UniProt A0QW08, EC 3.6.1.23
  dUTP + H2O = dUMP + diphosphate + H(+) [RHEA:10248]
  Cofactors: Mg(2+)
  Function: This enzyme is involved in nucleotide metabolism: it produces dUMP, the immediate precursor of thymidine nucleotides and it decreases the intracellular concentration of dUTP so that uracil cannot be incorporated into DNA.
  Evidence for the pathway: by sequence model

Pathway: dUMP biosynthesis (pyrimidine metabolism) in Mycolicibacterium smegmatis (strain ATCC 700084 / mc(2)155) (Mycobacterium smegmatis).
